Exph5: innate immunity interactions
Curated in InnateDB. Organism: Mus musculus.

Egr2 interacts with Exph5 (physical association; Exph5 dna). chromatin immunoprecipitation assay, CD4-positive helper T cell, lymphoid tissue, PMID 23548837